# cg3261 regulon

Organism: Corynebacterium glutamicum ATCC 13032
Source: Abasy Atlas

Repressed targets (1):
- cg3263, hypothetical protein: weak evidence
